sorgoleone biosynthesis

12 reactions in ModelSEED biochemistry, ordered through shared intermediates.

1. RXN-10664.c (rxn21018): O2 + 2 H+ + Palmitoyl-CoA + 2 FERROCYTOCHROME-B5 <=> 2 H2O + 16:1-delta9-CoA + 2 FERRICYTOCHROME-B5. EC 1.14.99.1
2. RXN-9616.c (rxn25703): 16:1-delta9-CoA <=> 2 H+ + 16:2-delta9,12-CoA. EC 1.14.99.-; dG'0 2.0 +/- 0.5 kcal/mol (eQuilibrator)
3. RXN-9617.c (rxn25704): 16:2-delta9,12-CoA <=> 2 H+ + 16:3-delta9,12,15-CoA. EC 1.14.99.-; dG'0 2.7 +/- 0.6 kcal/mol (eQuilibrator)
4. RXN-9618.c (rxn25705): 3 H+ + 3 Malonyl-CoA + 16:3-delta9,12,15-CoA => 4 CoA + 4 CO2 + 5-pentadecatrienyl resorcinol. EC 2.3.1.-
5. RXN-9619.c (rxn25706): S-Adenosyl-L-methionine + 5-pentadecatrienyl resorcinol <=> S-Adenosyl-homocysteine + H+ + 5-pentadecatrienyl resorcinol-3-methyl ether. EC 2.1.1.-
6. RXN-9620.c (rxn25707): 5-pentadecatrienyl resorcinol-3-methyl ether => dihydrosorgoleone. EC 1.-.-.-
7. RXN-11378.c (rxn21747): dihydrosorgoleone + Methylated-methyl-acceptors <=> H+ + 4,6-dimethoxy-2-[(8'Z,11'Z)-8',11',14'-pentadecatriene]resorcinol + Demethylated-methyl-acceptors. EC 2.1.1.-
8. RXN-9621.c (rxn25708): dihydrosorgoleone => 2 H+ + 2-hydroxy-5-methoxy-3-[(Z,Z)-8',11',14'-pentadecatriene]-p-benzoquinone
9. unnamed reaction (rxn41680): O2 + dihydrosorgoleone => H2O + H+ + 2-hydroxy-5-methoxy-3-[(Z,Z)-8',11',14'-pentadecatriene]-p-benzoquinone
10. unnamed reaction (rxn43061): O2 + 5-pentadecatrienyl resorcinol-3-methyl ether + Donor-H2 <=> H2O + Acceptor + dihydrosorgoleone
11. unnamed reaction (rxn44136): O2 + 2 H+ + 16:2-delta9,12-CoA + 2 FERROCYTOCHROME-B5 <=> 2 H2O + 16:3-delta9,12,15-CoA + 2 FERRICYTOCHROME-B5. EC 1.14.19.13
12. unnamed reaction (rxn45453): O2 + 2 H+ + 16:1-delta9-CoA + 2 FERROCYTOCHROME-B5 <=> 2 H2O + 16:2-delta9,12-CoA + 2 FERRICYTOCHROME-B5

Classes: Quinone Secondary Metabolite Biosynthesis; Phenylpropanoid Derivative Biosynthesis; Secondary Metabolite Biosynthesis